Reaction: (2E)-geranyl diphosphate + isopentenyl diphosphate = diphosphate + (2E,6E)-farnesyl diphosphate
Mass and charge balanced.
Compounds:
- (2E)-geranyl diphosphate (MNXM100; chebi:58057), C10H17O7P2, charge -3, SMILES CC(C)=CCC/C(C)=C/COP(=O)([O-])OP(=O)([O-])[O-]
- isopentenyl diphosphate (MNXM83; chebi:128769), C5H9O7P2, charge -3, SMILES C=C(C)CCOP(=O)([O-])OP(=O)([O-])[O-]
- diphosphate (MNXM11; chebi:33019), HO7P2, charge -3, SMILES [H]OP(=O)([O-])OP(=O)([O-])[O-]
- (2E,6E)-farnesyl diphosphate (MNXM1363833; chebi:175763), C15H25O7P2, charge -3, SMILES CC(C)=CCC/C(C)=C/CC/C(C)=C/COP(=O)([O-])OP(=O)([O-])[O-]

The same reaction in each source database:
- KEGG: Geranyl diphosphate + Isopentenyl diphosphate <=> Diphosphate + trans,trans-Farnesyl diphosphate
- MetaCyc: geranyl diphosphate + 3-methylbut-3-en-1-yl diphosphate => (2E,6E)-farnesyl diphosphate + diphosphate
- Rhea: isopentenyl diphosphate + (2E)-geranyl diphosphate = (2E,6E)-farnesyl diphosphate + diphosphate
- ModelSEED: Isopentenyldiphosphate + Geranyldiphosphate = PPi + H+ + Farnesyldiphosphate
- VMH: Isopentenyl diphosphate + Geranyl diphosphate => Diphosphate + Farnesyl diphosphate

Names: geranyl-diphosphate:isopentenyl-diphosphate geranyltrans-transferase; Geranyl-diphosphate:isopentenyl-diphosphate geranyltrans-transferase; (2E,6E)-farnesyl diphosphate synthase; R02003; farnesyl pyrophosphate synthetase; farnesyl-diphosphate synthase; farnesylpyrophosphate synthetase; farnesylpyrophosphate synthetase,; geranyl transferase I; geranyl-diphosphate:isopentenyl-diphosphate geranyltranstransferase; geranyltranstransferase; prenyltransferase; FPPSYN-RXN.d; FPPSYN-RXN.e
EC numbers: 2.5.1.10 ((2E,6E)-farnesyl diphosphate synthase)
Source identifiers: KEGG R02003, MetaCyc FPPSYN-RXN, Rhea 19361, ModelSEED rxn01466, ModelSEED rxn19730, ModelSEED rxn38104, VMH GRTT, VMH GRTTx
MetaNetX MNXR198625
